Curated chemical-gene interactions, Comparative Toxicogenomics Database (part 2 of 2)
Organism: Homo sapiens

- Magnesium Hydroxide inhibits the reaction [the compound results in increased activity of [CHRNA4 protein co-treated with CHRNB2 protein]] (PMID 22750351)
- Mivacurium inhibits the reaction [the compound results in increased activity of [CHRNA4 protein binds to CHRNB2 protein]] (PMID 16931985)
- N-Methyl-3,4-methylenedioxyamphetamine inhibits the reaction [the compound results in increased activity of [CHRNA4 protein co-treated with CHRNB2 protein]] (PMID 20132834)
- Pancuronium inhibits the reaction [the compound results in increased activity of [CHRNA4 protein binds to CHRNB2 protein]] (PMID 16931985)
- Physostigmine promotes the reaction [the compound affects the activity of [CHRNA4 protein binds to CHRNB2 protein]] (PMID 15733544)
- [Progesterone co-treated with the compound] results in decreased activity of [CHRNA4 protein binds to CHRNB2 protein] (PMID 11517245)
- Rivastigmine inhibits the reaction [the compound affects the activity of [CHRNA4 protein binds to CHRNB2 protein]] (PMID 15733544)
- Rocuronium inhibits the reaction [the compound results in increased activity of [CHRNA4 protein binds to CHRNB2 protein]] (PMID 16931985)
- Scopolamine promotes the reaction [the compound affects the activity of [CHRNA4 protein binds to CHRNB2 protein]] (PMID 15733544)
- Tacrine promotes the reaction [the compound affects the activity of [CHRNA4 protein binds to CHRNB2 protein]] (PMID 15733544)
- Tamoxifen inhibits the reaction [the compound affects the activity of [CHRNA4 protein binds to CHRNB2 protein]] (PMID 11711029)
- tetrabromobisphenol A inhibits the reaction [the compound results in increased activity of [CHRNA4 protein binds to CHRNB2 protein]] (PMID 22547355)
- tetrabromobisphenol A inhibits the reaction [the compound results in increased activity of [CHRNA4 protein co-treated with CHRNB2 protein]] (PMID 22750351)
- Tetrachloroethylene inhibits the reaction [the compound results in increased activity of [CHRNA4 protein binds to CHRNB2 protein]] (PMID 15885267)
- Toluene inhibits the reaction [the compound results in increased activity of [CHRNA4 protein binds to CHRNB2 protein]] (PMID 15885267)
- triphenyl phosphate inhibits the reaction [the compound results in increased activity of [CHRNA4 protein co-treated with CHRNB2 protein]] (PMID 22750351)
- Tubocurarine inhibits the reaction [the compound affects the activity of [CHRNA4 protein binds to CHRNB2 protein]] (PMID 11711029)
- Tubocurarine inhibits the reaction [the compound results in increased activity of [CHRNA4 protein binds to CHRNB2 protein]] (PMID 16931985)
- Tubocurarine inhibits the reaction [Ethinyl Estradiol promotes the reaction [the compound affects the activity of [CHRNA4 protein binds to CHRNB2 protein]]] (PMID 11711029)
- Vecuronium Bromide inhibits the reaction [the compound results in increased activity of [CHRNA4 protein binds to CHRNB2 protein]] (PMID 16931985)
- 1-(5-chloro-2,4-dimethoxyphenyl)-3-(5-methylisoxazol-3-yl)urea promotes the reaction [the compound results in increased activity of CHRNA7 protein] (PMID 20132834, 29191791)
- the compound binds to and results in increased activity of CHRNA7 protein (PMID 12626641)
- [the compound results in increased activity of CHRNA7 protein] which results in increased uptake of Calcium (PMID 21051662)
- Atracurium inhibits the reaction [the compound results in increased activity of CHRNA7 protein] (PMID 16931985)
- beta-thujone inhibits the reaction [the compound results in increased activity of CHRNA7 protein] (PMID 28395994)
- Bungarotoxins inhibits the reaction [the compound results in increased activity of CHRNA7 protein] (PMID 28395994)
- CHRNA7 protein mutant form results in increased susceptibility to the compound (PMID 10082212)
- cisatracurium inhibits the reaction [the compound results in increased activity of CHRNA7 protein] (PMID 16931985)
- desformylflustrabromine inhibits the reaction [the compound results in increased activity of CHRNA7 protein] (PMID 21905680)
- Mivacurium inhibits the reaction [the compound results in increased activity of CHRNA7 protein] (PMID 16931985)
- N-Methyl-3,4-methylenedioxyamphetamine inhibits the reaction [the compound results in increased activity of CHRNA7 protein] (PMID 20132834)
- Pancuronium inhibits the reaction [the compound results in increased activity of CHRNA7 protein] (PMID 16931985)
- Rocuronium inhibits the reaction [the compound results in increased activity of CHRNA7 protein] (PMID 16931985)
- Tetrachloroethylene inhibits the reaction [the compound results in increased activity of CHRNA7 protein] (PMID 15885267)
- Toluene inhibits the reaction [the compound results in increased activity of CHRNA7 protein] (PMID 15885267)
- Tubocurarine inhibits the reaction [the compound results in increased activity of CHRNA7 protein] (PMID 16931985)
- Vecuronium Bromide inhibits the reaction [the compound results in increased activity of CHRNA7 protein] (PMID 16931985)
- GCLC promoter SNP results in decreased susceptibility to the compound (PMID 12598062)
- GCLM gene SNP affects the susceptibility to the compound (PMID 12975258)
- IL1RN protein affects the susceptibility to the compound (PMID 10487780)
- IL5 protein results in increased susceptibility to the compound (PMID 11897983)
- IL5RA protein affects the susceptibility to the compound (PMID 10487780)
- IL5RA protein results in increased susceptibility to the compound (PMID 11897983)
- LPL protein affects the susceptibility to the compound (PMID 11786490)
- methyllycaconitine inhibits the reaction [SLURP1 protein results in increased abundance of the compound] (PMID 24365495)
- SLURP1 protein results in increased abundance of the compound (PMID 24365495)

Effects on cell and tissue processes:
- CHD8 protein affects the reaction [[O,O-diethyl O-3,5,6-trichloro-2-pyridyl phosphate affects acetylcholine metabolic process] which results in increased abundance of the compound], in Neural Stem Cells, Cell Line (PMID 34259569)
- [Chlorpyrifos affects acetylcholine metabolic process] which results in increased abundance of the compound, in MCF-7 Cells (PMID 33930485)
- [Chlorpyrifos affects acetylcholine metabolic process] which results in increased abundance of the compound, in Breast, Cell Line, Tumor (PMID 33930485)
- [O,O-diethyl O-3,5,6-trichloro-2-pyridyl phosphate affects acetylcholine metabolic process] which results in increased abundance of the compound, in Neural Stem Cells, Cell Line (PMID 34259569)
- [sodium arsenite affects amine metabolic process] which results in decreased abundance of the compound, in Hep G2 Cells (PMID 38734222)
- acetamiprid inhibits the reaction [the compound affects cellular calcium ion homeostasis], in Mesencephalon, Cell Line (PMID 33778899)
- the compound affects cellular calcium ion homeostasis, in Mesencephalon, Cell Line (PMID 33778899)
- clothianidin inhibits the reaction [the compound affects cellular calcium ion homeostasis], in Mesencephalon, Cell Line (PMID 33778899)
- imidacloprid inhibits the reaction [the compound affects cellular calcium ion homeostasis], in Mesencephalon, Cell Line (PMID 33778899)
- thiacloprid inhibits the reaction [the compound affects cellular calcium ion homeostasis], in Mesencephalon, Cell Line (PMID 33778899)
- Tubocurarine inhibits the reaction [the compound affects cellular calcium ion homeostasis], in Mesencephalon, Cell Line (PMID 33778899)
- [[Polystyrenes results in increased abundance of Microplastics] which affects metabolic process] which results in decreased abundance of the compound, in Liver, Epithelial Cells, Cell Line, Transformed (PMID 38065500)
- the compound results in increased monoatomic ion transport, in Cell Line, Tumor (PMID 7598686)
- 1-(5-chloro-2,4-dimethoxyphenyl)-3-(5-methylisoxazol-3-yl)urea inhibits the reaction [the compound results in increased negative regulation of acetylcholine-gated cation channel activity], in CHO Cells (PMID 29191791)
- 1-(5-chloro-2,4-dimethoxyphenyl)-3-(5-methylisoxazol-3-yl)urea inhibits the reaction [[the compound results in increased negative regulation of acetylcholine-gated cation channel activity] which results in decreased activity of CHRNA7 protein], in CHO Cells (PMID 29191791)
- the compound results in increased negative regulation of acetylcholine-gated cation channel activity, in CHO Cells (PMID 29191791)
- [the compound results in increased negative regulation of acetylcholine-gated cation channel activity] which results in decreased activity of CHRNA7 protein, in CHO Cells (PMID 29191791)
- CXCR2 gene mutant form inhibits the reaction [AGT protein modified form inhibits the reaction [the compound results in increased negative regulation of vasoconstriction]], in Aorta (PMID 27678262)
- the compound inhibits the reaction [[Cadmium Chloride results in increased positive regulation of reactive oxygen species biosynthetic process] inhibits the reaction [Cadmium Chloride results in increased positive regulation of centrosome duplication]], in HCT116 Cells (PMID 38185225)
- the compound results in increased positive regulation of cytosolic calcium ion concentration, in Neural Stem Cells, Cell Line, Tumor (PMID 28774849)
- the compound results in increased positive regulation of cytosolic calcium ion concentration, in Embryo, Mammalian, Neural Stem Cells, Cell Line (PMID 34628512)
- desnitroimidacloprid inhibits the reaction [the compound results in increased positive regulation of cytosolic calcium ion concentration], in Embryo, Mammalian, Neural Stem Cells, Cell Line (PMID 34628512)
- [the compound results in increased activity of CHRM5 protein] which results in increased positive regulation of phospholipase C-activating G protein-coupled receptor signaling pathway, in CHO Cells (PMID 31323226)
- Atropine inhibits the reaction [[the compound results in increased activity of CHRM5 protein] which results in increased positive regulation of phospholipase C-activating G protein-coupled receptor signaling pathway], in CHO Cells (PMID 31323226)
- [the compound co-treated with 1-(5-chloro-2,4-dimethoxyphenyl)-3-(5-methylisoxazol-3-yl)urea] results in increased positive regulation of potassium ion transmembrane transport, in Induced Pluripotent Stem Cells, Neurons, Cells, Cultured (PMID 25906356)
- the compound inhibits the reaction [Cadmium Chloride results in increased positive regulation of reactive oxygen species biosynthetic process], in HCT116 Cells (PMID 38185225)
- the compound inhibits the reaction [[Cadmium Chloride results in increased positive regulation of reactive oxygen species biosynthetic process] inhibits the reaction [Cadmium Chloride results in increased expression of CCDC85C protein]], in HCT116 Cells (PMID 38185225)
- the compound inhibits the reaction [[Cadmium Chloride results in increased positive regulation of reactive oxygen species biosynthetic process] inhibits the reaction [Cadmium Chloride results in increased expression of GCLM protein]], in HCT116 Cells (PMID 38185225)
- the compound inhibits the reaction [[Cadmium Chloride results in increased positive regulation of reactive oxygen species biosynthetic process] inhibits the reaction [Cadmium Chloride results in increased expression of PLK4 protein]], in HCT116 Cells (PMID 38185225)
- [the compound co-treated with 1-(5-chloro-2,4-dimethoxyphenyl)-3-(5-methylisoxazol-3-yl)urea] results in increased positive regulation of sodium ion transmembrane transport, in Induced Pluripotent Stem Cells, Neurons, Cells, Cultured (PMID 25906356)
- the compound inhibits the reaction [[Sodium Selenite affects reactive oxygen species metabolic process] which results in increased abundance of Reactive Oxygen Species], in MCF-7 Cells, Intracellular Space (PMID 34520753)
- the compound inhibits the reaction [Sodium Selenite affects regulation of mitochondrial membrane potential], in MCF-7 Cells, Mitochondria (PMID 34520753)
- [the compound co-treated with Sirolimus] results in increased vasoconstriction, in Coronary Vessels (PMID 17251671)
- the compound results in increased vasoconstriction, in Coronary Vessels (PMID 10439882, 8737102, 9183586)
- Quinapril inhibits the reaction [the compound results in increased vasoconstriction], in Coronary Vessels (PMID 10439882)
- Smoke promotes the reaction [Quinapril inhibits the reaction [the compound results in increased vasoconstriction]], in Coronary Vessels (PMID 10439882)
- the compound affects vasodilation, in Forearm (PMID 12695418)
- the compound promotes the reaction [Nitroprusside results in increased vasodilation], in Coronary Vessels (PMID 11153725)
- the compound results in increased vasodilation, in Cardiovascular System, Endothelium, Vascular (PMID 11733111)
- the compound results in increased vasodilation, in Blood Vessels (PMID 17178974)
- the compound results in increased vasodilation, in Cardiovascular System (PMID 10440166, 17126666, 17228074)
- the compound results in increased vasodilation, in Forearm, Skin (PMID 15247159)
- the compound results in increased vasodilation, in Endothelium, Vascular (PMID 9498533)
- the compound results in increased vasodilation, in Endothelium (PMID 12195121)
- the compound results in increased vasodilation, in Forearm (PMID 11518845)
- the compound results in increased vasodilation, in Hand, Veins (PMID 11557915)
- the compound results in increased vasodilation, in Forearm, Blood Vessels (PMID 10325978, 11078174, 11244022)
- the compound results in increased vasodilation, in Thoracic Arteries (PMID 7900930)
- the compound results in increased vasodilation, in Femoral Artery (PMID 11153725)
- the compound results in increased vasodilation, in Coronary Vessels (PMID 11153725, 8737102)
- the compound results in increased vasodilation, in Forearm, Cardiovascular System (PMID 1639458)
- the compound results in increased vasodilation, in Mammary Arteries (PMID 9131289)
- Acetylcysteine promotes the reaction [the compound results in increased vasodilation], in Coronary Vessels (PMID 11153725)
- Acetylcysteine promotes the reaction [the compound results in increased vasodilation], in Femoral Artery (PMID 11153725)
- Angiotensin-Converting Enzyme Inhibitors inhibits the reaction [the compound results in increased vasodilation], in Forearm, Cardiovascular System (PMID 1639458)
- APP gene mutant form inhibits the reaction [the compound results in increased vasodilation], in Aorta (PMID 22886847)
- Aspirin inhibits the reaction [the compound results in increased vasodilation], in Endothelium, Vascular (PMID 9498533)
- Caffeine promotes the reaction [the compound results in increased vasodilation], in Cardiovascular System (PMID 17126666)
- Glutathione promotes the reaction [the compound results in increased vasodilation], in Cardiovascular System (PMID 10440166)
- Glycopyrrolate inhibits the reaction [the compound results in increased vasodilation], in Forearm, Skin (PMID 15247159)
- GW 501516 inhibits the reaction [APP gene mutant form inhibits the reaction [the compound results in increased vasodilation]], in Aorta (PMID 22886847)
- Heparin promotes the reaction [the compound results in increased vasodilation], in Forearm, Blood Vessels (PMID 11980566)
- Hydrocortisone inhibits the reaction [the compound results in increased vasodilation], in Forearm, Blood Vessels (PMID 11078174)
- Indomethacin promotes the reaction [the compound results in increased vasodilation], in Forearm, Blood Vessels (PMID 9052889)
- Irbesartan promotes the reaction [the compound results in increased vasodilation], in Forearm, Blood Vessels (PMID 14725334)
- Isradipine promotes the reaction [the compound results in increased vasodilation], in Forearm, Blood Vessels (PMID 10325978, 11393673)
- lacidipine promotes the reaction [the compound results in increased vasodilation], in Forearm (PMID 11518845)
- Nebivolol inhibits the reaction [the compound results in increased vasodilation], in Endothelium (PMID 12195121)
- Nifedipine promotes the reaction [the compound results in increased vasodilation], in Blood Vessels (PMID 17178974)
- Nifedipine promotes the reaction [the compound results in increased vasodilation], in Forearm, Blood Vessels (PMID 11244022)
- Papaverine inhibits the reaction [the compound results in increased vasodilation], in Mammary Arteries (PMID 9131289)
- Sildenafil Citrate promotes the reaction [the compound affects vasodilation], in Forearm (PMID 12695418)
- Smoke inhibits the reaction [the compound affects vasodilation], in Forearm (PMID 12695418)
- Thyroxine promotes the reaction [the compound results in increased vasodilation], in Forearm, Blood Vessels (PMID 12915662)

Compound: Acetylcholine (MeSH D000109)
